Regulated entity: EWSR1
Type: protein
Organism: Homo sapiens
Identifier: Q01844
Protein name: RNA-binding protein EWS

Curated causal relations that act on it:
1. SF1 (Splicing factor 1) down-regulates EWSR1 by binding.
  Evidence (PMID 9660765; Homo sapiens): Here we report that zfm1 also interacts withews / overexpression of zfm1 in hepg2 cells represses the transactivation of reporter gene expression driven by gal4-ews-ntd fusion protein and this repression correlates with zfm1 binding to ews.
2. PRKCA (Protein kinase C alpha type) down-regulates the activity of EWSR1 by phosphorylation at Ser266 (SSYGQQSsFRQDHPS).
  Evidence (PMID 9341188; Homo sapiens): Here we report thatews, a nuclearrna-bindingprooncoprotein, contains an iq domain, is phosphorylated byproteinkinase c, and interacts with calmodulin. Interestingly, pkc phosphorylation of ews inhibits its binding to rna homopolymers, and conversely,rna binding to ews interferes with pkc phosphorylation./ these data indicate that ews contains an iq domain with ser266 acting as the primary site for pkc phosphorylation.
3. PRKCB (Protein kinase C beta type) down-regulates the activity of EWSR1 by phosphorylation at Ser266 (SSYGQQSsFRQDHPS).
  Evidence (PMID 9341188; Homo sapiens): Here we report thatews, a nuclearrna-bindingprooncoprotein, contains an iq domain, is phosphorylated byproteinkinase c, and interacts with calmodulin. Interestingly, pkc phosphorylation of ews inhibits its binding to rna homopolymers, and conversely,rna binding to ews interferes with pkc phosphorylation./ these data indicate that ews contains an iq domain with ser266 acting as the primary site for pkc phosphorylation.
4. ERK1/2 (protein family: MAPK3, MAPK1) acts, with unknown effect, on EWSR1 by phosphorylation.
  Evidence (PMID 19076070; Homo sapiens; inferred from 70% family members): Here we report that ews and ews-fli1 become phosphorylated at thr79 in the n-terminal domain in response to mitogens or dna damage. Mitogen-induced phosphorylation of ews and ews-fli1 was weak and catalysed by erk1 (extracellular signal-regulated kinase 1) and erk2.
5. Gbeta (protein family: GNB5, GNB3, GNB1, GNB2, GNB4) acts, with unknown effect, on EWSR1 by phosphorylation.
  Evidence (PMID 19076070; Homo sapiens; inferred from 70% family members): Here we report that ews and ews-fli1 become phosphorylated at thr79 in the n-terminal domain in response to mitogens or dna damage. Mitogen-induced phosphorylation of ews and ews-fli1 was weak and catalysed by erk1 (extracellular signal-regulated kinase 1) and erk2.
6. MAPK1 (Mitogen-activated protein kinase 1) acts, with unknown effect, on EWSR1 by phosphorylation at Thr79 (QPPTGYTtPTAPQAY).
  Evidence (PMID 19076070; Homo sapiens): Here we report that ews and ews-fli1 become phosphorylated at thr79 in the n-terminal domain in response to mitogens or dna damage. Mitogen-induced phosphorylation of ews and ews-fli1 was weak and catalysed by erk1 (extracellular signal-regulated kinase 1) and erk2.
7. MAPK11 (Mitogen-activated protein kinase 11) acts, with unknown effect, on EWSR1 by phosphorylation at Thr79 (QPPTGYTtPTAPQAY).
  Evidence (PMID 19076070; Homo sapiens): Here we report that ews and ews-fli1 become phosphorylated at thr79 . but the p38_/p38_ mapks were the major kinases phosphorylating ews-fli1. It will be important to investigate how the p38_/p38_-stimulated phosphorylation of ews-fusion proteins affects their ability to transactivate and their oncogenic potential.
8. MAPK14 (Mitogen-activated protein kinase 14) acts, with unknown effect, on EWSR1 by phosphorylation at Thr79 (QPPTGYTtPTAPQAY).
  Evidence (PMID 19076070; Homo sapiens): Here we report that ews and ews-fli1 become phosphorylated at thr79 . but the p38_/p38_ mapks were the major kinases phosphorylating ews-fli1. It will be important to investigate how the p38_/p38_-stimulated phosphorylation of ews-fusion proteins affects their ability to transactivate and their oncogenic potential.
9. MAPK3 (Mitogen-activated protein kinase 3) acts, with unknown effect, on EWSR1 by phosphorylation at Thr79 (QPPTGYTtPTAPQAY).
  Evidence (PMID 19076070; Homo sapiens): Here we report that ews and ews-fli1 become phosphorylated at thr79 in the n-terminal domain in response to mitogens or dna damage. Mitogen-induced phosphorylation of ews and ews-fli1 was weak and catalysed by erk1 (extracellular signal-regulated kinase 1) and erk2.